Extracellular Matrix Stiffness Regulates Osteogenic Differentiation through MAPK Activation
Extracellular Matrix Stiffness Regulates Osteogenic Differentiation through MAPK Activation. Jun-Ha Hwang, et al. PLoS One. 2015;10(8):e0135519. PMC4532446, F7

Upon exposure to a stiff ECM environment, the Rho signaling pathway is activated, and ERK or JNK signaling is induced. Activated ERK or JNK promotes the nuclear localization of TAZ and activates the expression of TAZ target genes, including RUNX2-mediated osteoblastic marker genes.

Automatic matches of the figure's words to Homo sapiens gene names (unchecked): MAPK10, MAPK1, MAPK3, RUNX2, MAPK9, RHOD, MAPK8
